Curated chemical-gene interactions, Comparative Toxicogenomics Database (part 2 of 2)
Organism: Homo sapiens

Effects on cell and tissue processes:
- Quercetin inhibits the reaction [the compound analog results in decreased acid phosphatase activity], in Caco-2 Cells (PMID 27113704)
- the compound analog results in decreased acid phosphatase activity, in Caco-2 Cells (PMID 27113704)
- Quercetin inhibits the reaction [the compound analog results in increased alkaline phosphatase activity], in Caco-2 Cells (PMID 27113704)
- the compound analog results in increased alkaline phosphatase activity, in Caco-2 Cells (PMID 27113704)
- [the compound analog co-treated with poly(N-vinylpyrrolidine)] results in increased apoptotic DNA fragmentation, in Fibroblasts, Cell Line (PMID 26028148)
- [the compound analog co-treated with Citric Acid] results in increased apoptotic process, in Keratinocytes, Cell Line (PMID 27021274)
- the compound results in increased apoptotic process, in Chondrocytes, Cells, Cultured (PMID 24022940)
- Acetylcysteine inhibits the reaction [the compound results in increased cell death], in Hep G2 Cells (PMID 24243578)
- Acetylcysteine inhibits the reaction [the compound results in increased cell death], in HL-60 Cells (PMID 24243578)
- Quercetin inhibits the reaction [the compound analog results in increased cell death], in Caco-2 Cells (PMID 27113704)
- the compound analog results in increased cell death, in Caco-2 Cells (PMID 24126012, 27113704)
- the compound results in increased cell death, in Hep G2 Cells (PMID 24243578, 27601426, 28568508)
- the compound results in increased cell death, in Lung, Cell Line, Tumor (PMID 28568508)
- the compound results in increased cell death, in A549 Cells (PMID 25809700, 27601426)
- the compound results in increased cell death, in Monocytes, Cell Line, Tumor (PMID 26968431)
- the compound results in increased cell death, in Caco-2 Cells (PMID 25809700)
- the compound results in increased cell death, in HL-60 Cells (PMID 24243578)
- Acetylcysteine inhibits the reaction [the compound analog results in decreased cell population proliferation], in Lymphocytes, Cell Line (PMID 27180073)
- Quercetin inhibits the reaction [the compound analog results in decreased cell population proliferation], in Caco-2 Cells (PMID 27113704)
- [the compound analog co-treated with Citric Acid] results in decreased cell population proliferation, in Keratinocytes, Cell Line (PMID 27021274)
- [the compound analog co-treated with Polyethylene Glycols] results in decreased cell population proliferation, in Keratinocytes, Cell Line (PMID 27021274)
- [the compound analog co-treated with poly(N-vinylpyrrolidine)] results in decreased cell population proliferation, in Fibroblasts, Cell Line (PMID 26028148)
- [the compound analog co-treated with poly(N-vinylpyrrolidine)] results in decreased cell population proliferation, in Lung, Cell Line, Tumor (PMID 26028148)
- the compound analog results in decreased cell population proliferation, in Caco-2 Cells (PMID 24126012, 27113704)
- the compound analog results in decreased cell population proliferation, in T-Lymphocytes, Cell Line (PMID 25172299)
- the compound analog results in decreased cell population proliferation, in Lymphocytes, Cell Line (PMID 27180073)
- the compound results in decreased cell population proliferation, in Caco-2 Cells (PMID 25809700)
- the compound results in decreased cell population proliferation, in A549 Cells (PMID 25809700)
- [Aluminum Chloride co-treated with the compound] results in increased cellular response to DNA damage stimulus, in Breast, Cell Line, Tumor (PMID 28893613)
- Aluminum Chloride inhibits the reaction [the compound results in increased cellular response to DNA damage stimulus], in Breast, Cell Line (PMID 28893613)
- Aluminum Chloride inhibits the reaction [the compound results in increased cellular response to DNA damage stimulus], in MCF-7 Cells (PMID 28893613)
- butylparaben inhibits the reaction [the compound results in increased cellular response to DNA damage stimulus], in Breast, Cell Line (PMID 28893613)
- butylparaben inhibits the reaction [the compound results in increased cellular response to DNA damage stimulus], in MCF-7 Cells (PMID 28893613)
- Dibutyl Phthalate inhibits the reaction [the compound results in increased cellular response to DNA damage stimulus], in Breast, Cell Line (PMID 28893613)
- Dibutyl Phthalate inhibits the reaction [the compound results in increased cellular response to DNA damage stimulus], in MCF-7 Cells (PMID 28893613)
- pifithrin inhibits the reaction [the compound analog results in increased cellular response to DNA damage stimulus], in Bronchi, Epithelial Cells, Cell Line (PMID 24849675)
- the compound affects cellular response to DNA damage stimulus, in Caco-2 Cells (PMID 29626574)
- the compound analog results in increased cellular response to DNA damage stimulus, in Hep G2 Cells (PMID 24462830)
- the compound analog results in increased cellular response to DNA damage stimulus, in Lung, Epithelial Cells, Cell Line, Tumor (PMID 24462830)
- the compound analog results in increased cellular response to DNA damage stimulus, in Bronchi, Epithelial Cells, Cell Line (PMID 24849675)
- the compound results in increased cellular response to DNA damage stimulus, in Hep G2 Cells (PMID 27601426, 28568508)
- the compound results in increased cellular response to DNA damage stimulus, in Lung, Cell Line, Tumor (PMID 28568508)
- the compound results in increased cellular response to DNA damage stimulus, in Breast, Cell Line (PMID 28893613)
- the compound results in increased cellular response to DNA damage stimulus, in MCF-7 Cells (PMID 28893613)
- the compound results in increased cellular response to DNA damage stimulus, in A549 Cells (PMID 27601426)
- TP53 mutant form inhibits the reaction [the compound analog results in increased cellular response to DNA damage stimulus], in Bronchi, Epithelial Cells, Cell Line (PMID 24849675)
- the compound results in decreased creatine kinase activity, in Spermatozoa (PMID 21725498)
- Quercetin inhibits the reaction [the compound analog results in increased detection of oxidative stress], in Caco-2 Cells (PMID 27113704)
- the compound analog results in increased detection of oxidative stress, in Bronchi, Epithelial Cells, Cell Line (PMID 24849675)
- the compound analog results in increased detection of oxidative stress, in Caco-2 Cells (PMID 27113704)
- the compound results in increased detection of oxidative stress, in Caco-2 Cells (PMID 27113704)
- the compound analog results in decreased glutathione biosynthetic process, in Caco-2 Cells (PMID 24126012)
- the compound analog results in decreased glutathione biosynthetic process, in Hep G2 Cells (PMID 27211842)
- the compound results in decreased glutathione biosynthetic process, in Hep G2 Cells (PMID 24243578)
- the compound results in decreased glutathione biosynthetic process, in HL-60 Cells (PMID 24243578)
- the compound affects glutathione metabolic process, in Lung, Cell Line, Tumor (PMID 28109747)
- [the compound affects glutathione metabolic process] which results in decreased abundance of Glutathione, in Lung, Cell Line, Tumor (PMID 28109747)
- the compound results in increased glutathione metabolic process, in Lung, Cell Line, Tumor (PMID 23804405)
- [the compound results in increased glutathione metabolic process] which results in decreased abundance of Glutathione, in Lung, Cell Line, Tumor (PMID 23804405)
- Quercetin inhibits the reaction [the compound analog results in decreased glutathione transferase activity], in Caco-2 Cells (PMID 27113704)
- the compound analog results in decreased glutathione transferase activity, in Caco-2 Cells (PMID 27113704)
- [the compound co-treated with Povidone] results in increased histone H3 acetylation, in Lung, Cell Line, Tumor (PMID 27387714)
- Acetylcysteine inhibits the reaction [the compound analog results in decreased lactate dehydrogenase activity], in Umbilicus, Endothelial Cells, Cell Line, Tumor (PMID 24463055)
- Ascorbic Acid inhibits the reaction [the compound analog results in decreased lactate dehydrogenase activity], in Umbilicus, Endothelial Cells, Cell Line, Tumor (PMID 24463055)
- the compound analog results in decreased lactate dehydrogenase activity, in Umbilicus, Endothelial Cells, Cell Line, Tumor (PMID 24463055)
- Quercetin inhibits the reaction [the compound analog results in increased lipid catabolic process], in Caco-2 Cells (PMID 27113704)
- the compound analog results in increased lipid catabolic process, in Hep G2 Cells (PMID 27211842)
- the compound analog results in increased lipid catabolic process, in Caco-2 Cells (PMID 27113704)
- the compound results in increased lipid oxidation, in Lung, Cell Line, Tumor (PMID 23804405)
- [the compound results in increased lipid oxidation] which results in increased abundance of Malondialdehyde, in Lung, Cell Line, Tumor (PMID 23804405)
- the compound results in increased lysosomal lumen pH elevation, in A549 Cells (PMID 28987793)
- the compound results in increased micronucleus organization, in Hep G2 Cells (PMID 27601426, 28568508)
- the compound results in increased micronucleus organization, in Lung, Cell Line, Tumor (PMID 28568508)
- the compound results in increased micronucleus organization, in A549 Cells (PMID 27601426)
- [the compound analog co-treated with Citric Acid] results in increased negative regulation of mitotic cell cycle, in Keratinocytes, Cell Line (PMID 27021274)
- [the compound analog co-treated with Polyethylene Glycols] results in increased negative regulation of mitotic cell cycle, in Keratinocytes, Cell Line (PMID 27021274)
- the compound results in increased negative regulation of mitotic cell cycle, in Neural Stem Cells, Cells, Cultured (PMID 26551752)
- the compound results in increased negative regulation of mitotic cell cycle, in Osteoblasts, Cell Line, Tumor (PMID 27590928)
- the compound results in increased negative regulation of mitotic cell cycle, in Hep G2 Cells (PMID 28568508)
- the compound results in increased negative regulation of mitotic cell cycle, in Lung, Cell Line, Tumor (PMID 28568508)
- Quercetin promotes the reaction [the compound analog results in increased nitric oxide biosynthetic process], in Caco-2 Cells (PMID 27113704)
- the compound analog results in increased nitric oxide biosynthetic process, in Caco-2 Cells (PMID 27113704)
- the compound results in increased nitric oxide biosynthetic process, in Caco-2 Cells (PMID 27113704)
- Acetylcysteine inhibits the reaction [the compound results in increased positive regulation of actin filament depolymerization], in Lung, Cell Line, Tumor (PMID 28499611)
- CFL1 mRNA promotes the reaction [the compound results in increased positive regulation of actin filament depolymerization], in Lung, Cell Line, Tumor (PMID 28499611)
- the compound results in increased positive regulation of actin filament depolymerization, in Keratinocytes, Cell Line (PMID 28499611)
- the compound results in increased positive regulation of actin filament depolymerization, in Lung, Cell Line, Tumor (PMID 28499611)
- the compound results in increased positive regulation of apoptotic DNA fragmentation, in HCT116 Cells (PMID 23792645)
- Dexamethasone promotes the reaction [the compound results in increased positive regulation of apoptotic process], in HeLa Cells (PMID 19760634)
- Etoposide promotes the reaction [the compound results in increased positive regulation of apoptotic process], in HeLa Cells (PMID 19760634)
- [the compound co-treated with Povidone] results in increased positive regulation of apoptotic process, in Lung, Cell Line, Tumor (PMID 27387714)
- the compound results in increased positive regulation of apoptotic process, in Tongue, Cell Line, Tumor (PMID 25462594)
- the compound results in increased positive regulation of apoptotic process, in Osteoblasts, Cell Line, Tumor (PMID 27590928)
- the compound results in increased positive regulation of apoptotic process, in HeLa Cells (PMID 19760634)
- the compound results in decreased positive regulation of ATP biosynthetic process, in Tongue, Cell Line, Tumor (PMID 25462594)
- the compound results in increased positive regulation of autophagosome assembly, in A549 Cells (PMID 28987793)
- Acetylcysteine inhibits the reaction [the compound results in increased positive regulation of cell death], in Lung, Cell Line, Tumor (PMID 23804405)
- alpha-Tocopherol inhibits the reaction [the compound results in increased positive regulation of cell death], in Lung, Cell Line, Tumor (PMID 23804405)
- Ascorbic Acid inhibits the reaction [the compound results in increased positive regulation of cell death], in Lung, Cell Line, Tumor (PMID 23804405)
- the compound inhibits the reaction [Acrolein results in increased positive regulation of cell death], in Lung, Cell Line, Tumor (PMID 28109747)
- the compound inhibits the reaction [the compound results in increased positive regulation of cell death], in Lung, Cell Line, Tumor (PMID 28109747)
- the compound results in increased positive regulation of cell death, in Lung, Cell Line, Tumor (PMID 23804405, 28109747)
- the compound inhibits the reaction [butylparaben results in increased positive regulation of cell population proliferation], in Mammary Glands, Human, MCF-7 Cells (PMID 29074358)
- the compound inhibits the reaction [Estradiol results in increased positive regulation of cell population proliferation], in Mammary Glands, Human, MCF-7 Cells (PMID 29074358)
- the compound results in decreased positive regulation of cell population proliferation, in Osteoblasts, Cell Line, Tumor (PMID 27590928)
- the compound results in decreased positive regulation of cell population proliferation, in Mammary Glands, Human, MCF-7 Cells (PMID 29074358)
- the compound results in increased positive regulation of cytosolic calcium ion concentration, in Embryonic Stem Cells, Neurons (PMID 27593553)
- [the compound co-treated with Povidone] results in increased positive regulation of DNA methylation, in Lung, Cell Line, Tumor (PMID 27387714)
- the compound results in decreased positive regulation of mitochondrial membrane potential, in Tongue, Cell Line, Tumor (PMID 25462594)
- the compound results in increased positive regulation of necrotic cell death, in Tongue, Cell Line, Tumor (PMID 25462594)
- the compound results in increased positive regulation of necrotic cell death, in Osteoblasts, Cell Line, Tumor (PMID 27590928)
- the compound results in increased positive regulation of neuron apoptotic process, in Neural Stem Cells, Cells, Cultured (PMID 26551752)
- the compound results in decreased positive regulation of neuron projection development, in Embryonic Stem Cells, Neurons (PMID 27593553)
- the compound results in decreased positive regulation of nuclear division, in Osteoblasts, Cell Line, Tumor (PMID 27590928)
- the compound results in increased positive regulation of oxidative stress-induced neuron death, in Neural Stem Cells, Cells, Cultured (PMID 26551752)
- the compound results in increased positive regulation of oxidative stress-induced neuron death, in Embryonic Stem Cells, Neurons (PMID 27593553)
- [the compound co-treated with Povidone] results in increased positive regulation of reactive oxygen species biosynthetic process, in Lung, Cell Line, Tumor (PMID 27387714)
- the compound results in increased positive regulation of reactive oxygen species biosynthetic process, in Lung, Cell Line, Tumor (PMID 23804405)
- the compound results in increased positive regulation of reactive oxygen species biosynthetic process, in Neural Stem Cells, Cells, Cultured (PMID 26551752)
- the compound results in increased positive regulation of reactive oxygen species biosynthetic process, in Tongue, Cell Line, Tumor (PMID 25462594)
- the compound results in increased positive regulation of reactive oxygen species biosynthetic process, in Embryonic Stem Cells, Neurons (PMID 27593553)
- the compound results in increased positive regulation of superoxide dismutase activity, in Lung, Cell Line, Tumor (PMID 23804405)
- 6-hydroxy-2,5,7,8-tetramethylchroman-2-carboxylic acid inhibits the reaction [the compound analog results in increased reactive oxygen species biosynthetic process], in Lymphocytes, Cell Line (PMID 27180073)
- Quercetin inhibits the reaction [the compound analog results in increased reactive oxygen species biosynthetic process], in Caco-2 Cells (PMID 27113704)
- [the compound analog co-treated with Citric Acid] results in increased reactive oxygen species biosynthetic process, in Keratinocytes, Cell Line (PMID 27021274)
- [the compound analog co-treated with Polyethylene Glycols] results in increased reactive oxygen species biosynthetic process, in Keratinocytes, Cell Line (PMID 27021274)
- the compound analog results in increased reactive oxygen species biosynthetic process, in Lymphocytes, Cell Line (PMID 27180073)
- the compound analog results in increased reactive oxygen species biosynthetic process, in Hep G2 Cells (PMID 27211842)
- the compound analog results in increased reactive oxygen species biosynthetic process, in Caco-2 Cells (PMID 27113704)
- the compound results in increased reactive oxygen species biosynthetic process, in Caco-2 Cells (PMID 27113704)
- the compound results in increased reactive oxygen species biosynthetic process, in Hep G2 Cells (PMID 24243578)
- the compound results in increased reactive oxygen species biosynthetic process, in HL-60 Cells (PMID 24243578)
- Acetylcysteine inhibits the reaction [the compound analog results in increased reactive oxygen species metabolic process], in Umbilicus, Endothelial Cells, Cell Line, Tumor (PMID 24463055)
- Ascorbic Acid inhibits the reaction [the compound analog results in increased reactive oxygen species metabolic process], in Umbilicus, Endothelial Cells, Cell Line, Tumor (PMID 24463055)
- the compound analog results in increased reactive oxygen species metabolic process, in Umbilicus, Endothelial Cells, Cell Line, Tumor (PMID 24463055)
- the compound analog affects regulation of mitochondrial membrane potential, in Caco-2 Cells (PMID 24126012)
- Quercetin inhibits the reaction [the compound analog results in increased superoxide metabolic process], in Caco-2 Cells (PMID 27113704)
- the compound analog results in increased superoxide metabolic process, in Caco-2 Cells (PMID 27113704)

Compound: Silver (MeSH D012834)
